1 reaction in ModelSEED biochemistry, ordered through shared intermediates.

1. ATP + CoA + Acetate <=> ADP + Phosphate + Acetyl-CoA
  Acetate:CoA ligase (ADP-forming), rxn00172; EC 6.2.1.13; dG'0 0.7 +/- 0.5 kcal/mol (openTECR)

These steps belong to the MetaCyc pathway acetate and ATP formation from acetyl-CoA II.
Classes: Pyruvate Fermentation to Acetate; Fermentation to Butanoate; L-glutamate Degradation; Fermentation to Acetate; Fermentation of Pyruvate; Fermentation to Short-Chain Fatty Acids; ; Carboxylate Degradation; Proteinogenic Amino Acid Degradation; Amino Acid Degradation; Generation of Precursor Metabolite and Energy; Degradation/Utilization/Assimilation
Contained in: pyruvate fermentation to acetate III; pyruvate fermentation to acetate and alanine; L-glutamate degradation V (via hydroxyglutarate); crotonate fermentation (to acetate and cyclohexane carboxylate); benzoate fermentation (to acetate and cyclohexane carboxylate)